N-methylanthraniloyl-beta-D-glucopyranose (cpd34839) in ModelSEED biochemistry

formula C14H19NO7, charge 0, mass 313.307; SMILES CNc1ccccc1C(=O)O[C@@H]1O[C@H](CO)[C@@H](O)[C@H](O)[C@H]1O; InChIKey DHAAXWJKELUANO-DIACKHNESA-N

Synonyms: N-methylanthraniloyl-beta-D-glucose; N-methylanthraniloyl-beta-D-glucoside

MetaCyc CPD-16600

Formed in:
- UDP-glucose + N-Methylanthranilate <=> UDP + N-methylanthraniloyl-beta-D-glucopyranose (rxn41992)
Consumed in:
- des-acyl avenacin A + N-methylanthraniloyl-beta-D-glucopyranose <=> D-Glucose + Avenacin A-1 (rxn46787)